EC 3.2.1.199, sulfoquinovosidase (SABIO-RK enzyme)
Other names: EC Classification 3.2.1.199
Class: Hydrolases > Glycosidases > Hydrolysing O-glycosyl compounds

Reactions measured:
- H2O + p-Nitrophenyl-alpha-sulfoquinovoside <-> p-Nitrophenol + 6-Sulfo-D-quinovose
- H2O + p-Nitrophenol alpha-D-glucopyranoside <-> alpha-D-Glucose + p-Nitrophenol